Regulon: CcpA regulon
Species: Lactococcus lactis subsp. cremoris SK11
Database: RegPrecise 3
Biological process: Global catabolite repression
Effector: Fructose-1,6-bisphosphate; HPr, phosphocarrier protein
Regulator family: LacI
Regulator locus tag: LACR_1812
Regulog: CcpA - Streptococcaceae
Regulator type: Transcription factor
Size: 59 genes in 32 operons
Method: comparative genomics reconstruction; positions are relative to the first gene's start codon

Regulated operons:
Operon coaA
  Site: TTTAATACGCTTACAG at -68 (score 4.1)
  coaA (LACR_1533): Pantothenate kinase (EC 2.7.1.33)
Operon pepQ
  Site: CTGTAAACCTTTTCAA at -136 (score 4.4)
  pepQ (LACR_1813): Xaa-Pro dipeptidase (EC 3.4.13.9)
Operon typA
  Sites: TATTTAGCGATTTTAT at -167 (score 3.8); TTGTAAACGTGTGCAT at -71 (score 4)
  typA (LACR_2298): GTP-binding protein TypA/BipA
Operon pfk-pyk
  Sites: TAGAAAACCCTTGCAA at -184 (score 4.2); ATGAAAACGTTTCATA at -143 (score 4.4)
  pfk (LACR_1457): 6-phosphofructokinase (EC 2.7.1.11)
  pyk (LACR_1456): Pyruvate kinase (EC 2.7.1.40)
Operon tkt
  Site: ATGAAAACCGTTTTTA at -62 (score 4)
  tkt (LACR_1734): Transketolase (EC 2.2.1.1)
Operon manL-manM-manN-manO
  Site: ATGAAAACATTTGCAA at -87 (score 4.3)
  manL (LACR_1863): PTS system, mannose-specific IIAB components
  manM (LACR_1864): PTS system, mannose-specific IIC component (EC 2.7.1.69)
  manN (LACR_1865): PTS system, mannose-specific IID component (EC 2.7.1.69)
  manO (LACR_1866): Putative regulator of the mannose operon, ManO
Operon mtlD
  Site: ATGTAAAAGCTTACAA at -89 (score 4.4)
  mtlD (LACR_0030): Mannitol-1-phosphate 5-dehydrogenase (EC 1.1.1.17)
Operon mtlA-mtlR-mtlF
  Site: TTGGTAGCGGTTACAA at -52 (score 4.1)
  mtlA (LACR_0027): Mannitol-specific PTS system, IIBC component (EC 2.7.1.69)
  mtlR (LACR_0028): Mannitol operon antiterminator, BglG family
  mtlF (LACR_0029): Mannitol-specific PTS system, mannitol-specific IIA component (EC 2.7.1.69)
Operon ackA
  Site: AATAAAACGCATACAT at -30 (score 4.3)
  ackA (LACR_2294): Acetate kinase (EC 2.7.2.1)
Operon ackA
  Site: ATGCAAACGCTTTTTA at -129 (score 4.4)
  ackA (LACR_2295): Acetate kinase (EC 2.7.2.1)
Operon fruR2
  Site: TATGAAGCGATTTCAT at -109 (score 4.2)
  fruR2 (LACR_2247): Predicted fructose utilization transcriptional regulator FruR2, RpiR family
Operon gpmA
  Site: ATAAAAGGGCTTACAG at -118 (score 4.1)
  gpmA (LACR_0382): 2,3-bisphosphoglycerate-dependent phosphoglycerate (EC 5.4.2.1)
Operon licT-bglH
  Sites: TTAAAAACGCAATCAA at -186 (score 4.1); AATAAAACGGTTACAA at -95 (score 4.5)
  licT (LACR_1546): Beta-glucoside bgl operon transcriptional antiterminator, BglG family
  bglH (LACR_1544): 6-phospho-beta-glucosidase (EC 3.2.1.86)
Operon udk
  Site: ATGTGAACGCTTAAAA at -94 (score 4.2)
  udk (LACR_1825): Uridine kinase (EC 2.7.1.48) [C1]
Operon fbaA
  Site: AATAAAGCGGTTACTT at -100 (score 4.4)
  fbaA (LACR_2168): Fructose-bisphosphate aldolase class II (EC 4.1.2.13)
Operon yjbM-ppnK-yjbO
  Site: CAGAAAACGTTTTAAT at -50 (score 4.6)
  yjbM (LACR_0408): GTP pyrophosphokinase (EC 2.7.6.5)
  ppnK (LACR_0409): Predicted inorganic polyphosphate/ATP-NAD kinase
  yjbO (LACR_0410): Similar to ribosomal large subunit pseudouridine synthase D, Bacillus subtilis YjbO type
Operon fdhC
  Site: ATAAATACGCTTTCAG at -28 (score 4.3)
  fdhC (LACR_1054): Predicted formate transporter
Operon malE-malF-malG
  Sites: TTTAAAGGGCTTTATT at -163 (score 4.1); AATAAACCGTTTTCAT at -32 (score 4.7)
  malE (LACR_1853): Maltose/maltodextrin ABC transporter, substrate-binding protein
  malF (LACR_1854): Maltose/maltodextrin ABC transporter, permease protein 1
  malG (LACR_1855): Maltose/maltodextrin ABC transporter, permease protein 2
Operon ccpA
  Site: TTGAAAAGGTTTACAG at -93 (score 4.4)
  ccpA (LACR_1812): Carbon catabolism global transcriptional regulator CcpA, LacI family
Operon raiA
  Site: ATGAAAGCTGTTTCAT at -133 (score 4.4)
  raiA (LACR_0667): Ribosome-associated protein Y
Operon ywcC
  Site: CTGAAAACGCTTTTTT at -64 (score 4.6)
  ywcC (LACR_2456): 6-phosphogluconolactonase (EC 3.1.1.31)
Operon rbsR-rbsK-rbsD-rbsA
  Site: ATGAAAACGGATACAA at -64 (score 4.5)
  rbsR (LACR_1803): Ribose utilization transcriptional regulator, LacI family
  rbsK (LACR_1802): Ribokinase (EC 2.7.1.15)
  rbsD (LACR_1801): Ribose ABC transport system, high affinity permease RbsD (TC 3.A.1.2.1)
  rbsA (LACR_1800): Ribose ABC transport system, ATP-binding protein RbsA (TC 3.A.1.2.1)
Operon adhB1
  Site: AAGAATGCGTTTACAA at -44 (score 4.6)
  adhB1 (LACR_1990): Alcohol dehydrogenase (EC 1.1.1.1)
Operon pfl
  Site: ATGAAAACGTTTTAAA at -156 (score 5.1)
  pfl (LACR_0691): Pyruvate formate-lyase (EC 2.3.1.54)
Operon pgi
  Site: AAATAAGTGCTTACAT at -148 (score 4)
  pgi (LACR_2470): Glucose-6-phosphate isomerase (EC 5.3.1.9)
Operon LACR_C06-pabB
  Site: ATGAAATTGCTTTTAA at 0 (score 4.2)
  LACR_C06: Para-aminobenzoate synthase, amidotransferase component (EC 2.6.1.85) # PabAb
  pabB (LACR_C07): Para-aminobenzoate synthase component I (EC 4.1.3.-); Anthranilate/para-aminobenzoate synthases component I/ Chorismate binding enzyme, putative
Operon malQ-glgC-glgA
  Site: AAGAAAACGTTTTCTT at -61 (score 5.1)
  malQ (LACR_0723): 4-alpha-glucanotransferase (amylomaltase) (EC 2.4.1.25)
  glgC (LACR_0724): Glucose-1-phosphate adenylyltransferase (EC 2.7.7.27)
  glgA (LACR_0726): Glycogen synthase, ADP-glucose transglucosylase (EC 2.4.1.21)
Operon aat
  Site: ATGTAAACGATTTATA at -162 (score 4.5)
  aat (LACR_2317): Aspartate aminotransferase (EC 2.6.1.1)
Operon fruR-fruB-fruA
  Site: TTGTAAACGAATTCAG at -25 (score 4.2)
  fruR (LACR_1031): Fructose utilization transcriptional regulator FruR, DeoR family
  fruB (LACR_1032): 1-phosphofructokinase (EC 2.7.1.56)
  fruA (LACR_1033): Fructose-specific PTS system, IIABC component (EC 2.7.1.69)
Operon yscN
  Site: TGTTAAACGGTTTCAT at -115 (score 4.1)
  yscN (LACR_0133): Predicted oxidoreductase, aldo/keto reductase family
Operon atpE-atpB-atpF-atpH-atpA-atpG-atpD-atpC
  Site: TATCAAACGCTTACAA at -135 (score 4.3)
  atpE (LACR_1939): ATP synthase C chain (EC 3.6.3.14)
  atpB (LACR_1938): ATP synthase A chain (EC 3.6.3.14)
  atpF (LACR_1937): ATP synthase B chain (EC 3.6.3.14)
  atpH (LACR_1936): ATP synthase delta chain (EC 3.6.3.14)
  atpA (LACR_1935): ATP synthase alpha chain (EC 3.6.3.14)
  atpG (LACR_1934): ATP synthase gamma chain (EC 3.6.3.14)
  atpD (LACR_1933): ATP synthase beta chain (EC 3.6.3.14)
  atpC (LACR_1932): ATP synthase epsilon chain (EC 3.6.3.14)
Operon natA-natB
  Site: ATGAAAACGGTAAAAT at -123 (score 4.3)
  natA (LACR_1946): Na+ export ABC transporter, ATP-binding protein
  natB (LACR_1945): Na+ export ABC transporter, permease protein
